Organism: Saccharomyces cerevisiae S288C
Assembly: Homodimer

Components:
glutathione (CHEBI:16856), 2 copies
di-mu-sulfido-diiron(2+) (CHEBI:33737), 1 copy
GRX4 (Monothiol glutaredoxin-4, UniProt P32642), 2 copies

Evidence: biological system reconstruction evidence based on paralogy evidence used in manual assertion (ECO:0005546)
References: PMID 32910989, PMID 19715344, PMID 27951647

Complex: GRX4 iron-sulfur cluster assembly homodimer complex
Complex Portal accession: CPX-6921
Also called: GRX4 Fe-S cluster assembly complex; Monothiol iron-sulfur assembly complex, GRX4; Class II iron-sulfur assembly complex, GRX4

Reversibly binds [2Fe-2S] clusters and appears to play a role in Fe-S cluster assembly and trafficking, and in transferring an intact [2Fe-2S] cluster to an apo acceptor protein. Active in the nucleo-cytoplasmic compartments.

Gene Ontology: cytoplasm (GO:0005737); iron-sulfur cluster assembly complex (GO:1990229); iron-sulfur cluster assembly (GO:0016226); nucleus (GO:0005634); intracellular iron ion homeostasis (GO:0006879)